MNXR185217: (-)-9beta-pimara-7,15-diene monooxygenase

Reaction: 9beta-pimara-7,15-diene (MNXM1807) + Reduced flavin (MNXM728242) + O2 (MNXM735438) = 9beta-pimara-7,15-dien-19-ol (MNXM2961) + Flavin (MNXM729101) + H2O (WATER)
Not balanced or not checked.
Compounds:
- 9beta-pimara-7,15-diene (MNXM1807; chebi:50067), C20H32, charge 0, SMILES C=C[C@]1(C)CC[C@@H]2C(=CC[C@H]3C(C)(C)CCC[C@]23C)C1
- Reduced flavin (MNXM728242; seedM:cpd21035), C12H11N4O2*, charge 0, SMILES [*]N1C2=CC(C)=C(C)C=C2NC2C(=O)NC(=O)N=C21
- O2 (MNXM735438; chebi:15379), O2, charge 0, SMILES O=O
- 9beta-pimara-7,15-dien-19-ol (MNXM2961; chebi:63656), C20H32O, charge 0, SMILES C=C[C@]1(C)CC[C@@H]2C(=CC[C@H]3[C@@](C)(CO)CCC[C@]23C)C1
- Flavin (MNXM729101; seedM:cpd11630), C12H9N4O2*, charge 0, SMILES [*]N1C2=CC(C)=C(C)C=C2N=C2C(=O)NC(=O)N=C21
- H2O (WATER; mnx:WATER), H2O, charge 0, SMILES [H]O[H]

The same reaction in each source database:
- ModelSEED rxn43535 ((-)-9beta-pimara-7,15-diene monooxygenase): O2 + 9beta-Pimara-7,15-diene + Reduced flavin = H2O + H+ + Flavin + 9beta-Pimara-7,15-dien-19-ol
